17-Hydroxy-3-oxo-4-pregnene-20-carboxyl-CoA <=> Androstenedione + Propanoyl-CoA
KEGG reaction R13474

Equation:
17-Hydroxy-3-oxo-4-pregnene-20-carboxyl-CoA <=> Androstenedione + Propanoyl-CoA

Compounds:
Propanoyl-CoA (C00100, C24H40N7O17P3S)
Androstenedione (C00280, C19H26O2)
17-Hydroxy-3-oxo-4-pregnene-20-carboxyl-CoA (C23019, C43H66N7O19P3S)

Pathways:
Steroid degradation (map00984)
Microbial metabolism in diverse environments (map01120)

Enzymes:
(EC 4.1.3.-)

Orthologs:
17-hydroxy-3-oxo-4-pregnene-20-carboxyl-CoA lyase (ltp2, K25623)

Comment:
17-hydroxy-3-oxo-4-pregnene-20-carboxyl-CoA lyase

References:
Yang M et al. A distinct MaoC-like enoyl-CoA hydratase architecture mediates cholesterol catabolism in Mycobacterium tuberculosis. ACS Chem Biol 9:2632-45 (2014) PMID:25203216
